MNXR119061: Lys-Lys/Arg-Xaa endopeptidase

Reaction: a complement C5 alpha chain (MNXM11152) + C-terminal proteinogenic amino-acid residue (MNXM729060) = a complement C5 alpha chain precursor (MNXM148782) + H2O (WATER)
Not balanced or not checked.
EC numbers: 3.4.21.121 (Lys-Lys/Arg-Xaa endopeptidase)

The same reaction in each source database:
- MetaCyc RXN-14998: a complement C5 alpha chain precursor + H2O => a complement C5 alpha chain + a peptide
